Candidate Homo sapiens genes, from OCR of the figure and alias matching: PAM, LRIT1, SHCBP1, STS, AMPD1, LMNA

Caption: Biosynthetic pathway of moracins in mulberry leaves. The solid lines represent the enzymes that have been characterized clearly. The dotted lines represent putative biosynthetic enzyme.
Paper: Biosynthetic pathways and related genes regulation of bioactive ingredients in mulberry leaves. Na Lu, et al. Plant Signal Behav. 2023;18(1):2287881. PMC10761104, F9
Pathway figure: Biosynthetic pathways and related genes regulation of bioactive ingredients in mulberry leaves
